MNXR154991: Transport of 11, 12-EET, FATP

Reaction: (11S,12R)-epoxy-(5Z,8Z,14Z)-eicosatrienoate (MNXM163015) [side 1] + H(+) (MNXM1) [side 2] + ADP (MNXM40333) [side 2] + phosphate (MNXM9) [side 2] = (11S,12R)-epoxy-(5Z,8Z,14Z)-eicosatrienoate (MNXM163015) [side 2] + ATP (MNXM3) [side 2] + H2O (WATER) [side 2]
Mass and charge balanced. Transport between compartments.
Compounds:
- (11S,12R)-epoxy-(5Z,8Z,14Z)-eicosatrienoate (MNXM163015; chebi:131969), C20H31O3, charge -1, SMILES CCCCC/C=C\C[C@H]1O[C@H]1C/C=C\C/C=C\CCCC(=O)[O-]
- H(+) (MNXM1; mnx:PROTON), H, charge 1, SMILES [H+]
- ADP (MNXM40333; chebi:456216), C10H12N5O10P2, charge -3, SMILES NC1=NC=NC2=C1N=CN2[C@@H]1O[C@H](COP(=O)([O-])OP(=O)([O-])[O-])[C@@H](O)[C@H]1O
- phosphate (MNXM9; chebi:43474), HO4P, charge -2, SMILES [H]OP(=O)([O-])[O-]
- ATP (MNXM3; chebi:30616), C10H12N5O13P3, charge -4, SMILES NC1=NC=NC2=C1N=CN2[C@@H]1O[C@H](COP(=O)([O-])OP(=O)([O-])OP(=O)([O-])[O-])[C@@H](O)[C@H]1O
- H2O (WATER; mnx:WATER), H2O, charge 0, SMILES [H]O[H]

The same reaction in each source database:
- BiGG C14770ATP (Transport of 11, 12-EET, FATP): ADP C10H12N5O10P2 [cytosol] + H+ [cytosol] + Phosphate [cytosol] + 11,12-EET [extracellular] = ATP C10H12N5O13P3 [cytosol] + H2O H2O [cytosol] + 11,12-EET [cytosol]
- VMH C14770ATP: Water [cytosol] + ATP [cytosol] + 11,12-EET [cytosol] => h [cytosol] + ADP [cytosol] + hydrogenphosphate [cytosol] + 11,12-EET [extracellular]
